Cd101 (MGI:MGI:2685862)
GO-CAM causal activity model. Organism: Mus musculus.

Annotated activities:
- Cd101 acts causally upstream of or within positive regulation of myeloid leukocyte differentiation [mutant phenotype: PMID 21613616]
- Cd101 has no recorded molecular function [no data found: GO_REF:0000015]